Organism: Mammalia
Source: CORUM 5.0

Subunits:
- CPSF6
- NUDT21

Complex: CPSF6-NUDT21 complex